Curated chemical-gene interactions, Comparative Toxicogenomics Database (part 100 of 110)
Organism: Homo sapiens

- [NOG protein co-treated with Valproic Acid co-treated with the compound co-treated with 4-(5-benzo(1,3)dioxol-5-yl-4-pyridin-2-yl-1H-imidazol-2-yl)benzamide] results in decreased expression of UQCC6 mRNA (PMID 27188386)
- [NOG protein co-treated with Valproic Acid co-treated with the compound co-treated with 4-(5-benzo(1,3)dioxol-5-yl-4-pyridin-2-yl-1H-imidazol-2-yl)benzamide] results in decreased expression of USE1 mRNA (PMID 27188386)
- [NOG protein co-treated with Valproic Acid co-treated with the compound co-treated with 4-(5-benzo(1,3)dioxol-5-yl-4-pyridin-2-yl-1H-imidazol-2-yl)benzamide] results in decreased expression of USP11 mRNA (PMID 27188386)
- [NOG protein co-treated with Valproic Acid co-treated with the compound co-treated with 4-(5-benzo(1,3)dioxol-5-yl-4-pyridin-2-yl-1H-imidazol-2-yl)benzamide] results in decreased expression of USP42 mRNA (PMID 27188386)
- [NOG protein co-treated with Valproic Acid co-treated with the compound co-treated with 4-(5-benzo(1,3)dioxol-5-yl-4-pyridin-2-yl-1H-imidazol-2-yl)benzamide] results in decreased expression of USP47 mRNA (PMID 27188386)
- [NOG protein co-treated with Valproic Acid co-treated with the compound co-treated with 4-(5-benzo(1,3)dioxol-5-yl-4-pyridin-2-yl-1H-imidazol-2-yl)benzamide] results in decreased expression of USP49 mRNA (PMID 27188386)
- [NOG protein co-treated with Valproic Acid co-treated with the compound co-treated with 4-(5-benzo(1,3)dioxol-5-yl-4-pyridin-2-yl-1H-imidazol-2-yl)benzamide] results in decreased expression of VAMP1 mRNA (PMID 27188386)
- [NOG protein co-treated with Valproic Acid co-treated with the compound co-treated with 4-(5-benzo(1,3)dioxol-5-yl-4-pyridin-2-yl-1H-imidazol-2-yl)benzamide] results in decreased expression of VASH1 mRNA (PMID 27188386)
- [NOG protein co-treated with Valproic Acid co-treated with the compound co-treated with 4-(5-benzo(1,3)dioxol-5-yl-4-pyridin-2-yl-1H-imidazol-2-yl)benzamide] results in decreased expression of VAT1L mRNA (PMID 27188386)
- [NOG protein co-treated with Valproic Acid co-treated with the compound co-treated with 4-(5-benzo(1,3)dioxol-5-yl-4-pyridin-2-yl-1H-imidazol-2-yl)benzamide] results in decreased expression of VCAM1 mRNA (PMID 27188386)
- [NOG protein co-treated with Valproic Acid co-treated with the compound co-treated with 4-(5-benzo(1,3)dioxol-5-yl-4-pyridin-2-yl-1H-imidazol-2-yl)benzamide] results in decreased expression of VIRMA mRNA (PMID 27188386)
- [NOG protein co-treated with Valproic Acid co-treated with the compound co-treated with 4-(5-benzo(1,3)dioxol-5-yl-4-pyridin-2-yl-1H-imidazol-2-yl)benzamide] results in decreased expression of VPS52 mRNA (PMID 27188386)
- [NOG protein co-treated with Valproic Acid co-treated with the compound co-treated with 4-(5-benzo(1,3)dioxol-5-yl-4-pyridin-2-yl-1H-imidazol-2-yl)benzamide] results in decreased expression of VSNL1 mRNA (PMID 27188386)
- [NOG protein co-treated with Valproic Acid co-treated with the compound co-treated with 4-(5-benzo(1,3)dioxol-5-yl-4-pyridin-2-yl-1H-imidazol-2-yl)benzamide] results in decreased expression of VTI1B mRNA (PMID 27188386)
- [NOG protein co-treated with Valproic Acid co-treated with the compound co-treated with 4-(5-benzo(1,3)dioxol-5-yl-4-pyridin-2-yl-1H-imidazol-2-yl)benzamide] results in decreased expression of VWDE mRNA (PMID 27188386)
- [NOG protein co-treated with Valproic Acid co-treated with the compound co-treated with 4-(5-benzo(1,3)dioxol-5-yl-4-pyridin-2-yl-1H-imidazol-2-yl)benzamide] results in decreased expression of WAC mRNA (PMID 27188386)
- [NOG protein co-treated with Valproic Acid co-treated with the compound co-treated with 4-(5-benzo(1,3)dioxol-5-yl-4-pyridin-2-yl-1H-imidazol-2-yl)benzamide] results in decreased expression of WASF3 mRNA (PMID 27188386)
- [NOG protein co-treated with Valproic Acid co-treated with the compound co-treated with 4-(5-benzo(1,3)dioxol-5-yl-4-pyridin-2-yl-1H-imidazol-2-yl)benzamide] results in decreased expression of WDFY1 mRNA (PMID 27188386)
- [NOG protein co-treated with Valproic Acid co-treated with the compound co-treated with 4-(5-benzo(1,3)dioxol-5-yl-4-pyridin-2-yl-1H-imidazol-2-yl)benzamide] results in decreased expression of WDFY3-AS2 mRNA (PMID 27188386)
- [NOG protein co-treated with Valproic Acid co-treated with the compound co-treated with 4-(5-benzo(1,3)dioxol-5-yl-4-pyridin-2-yl-1H-imidazol-2-yl)benzamide] results in decreased expression of WDFY3 mRNA (PMID 27188386)
- [NOG protein co-treated with Valproic Acid co-treated with the compound co-treated with 4-(5-benzo(1,3)dioxol-5-yl-4-pyridin-2-yl-1H-imidazol-2-yl)benzamide] results in decreased expression of WDR27 mRNA (PMID 27188386)
- [NOG protein co-treated with Valproic Acid co-treated with the compound co-treated with 4-(5-benzo(1,3)dioxol-5-yl-4-pyridin-2-yl-1H-imidazol-2-yl)benzamide] results in decreased expression of WDR59 mRNA (PMID 27188386)
- [NOG protein co-treated with Valproic Acid co-treated with the compound co-treated with 4-(5-benzo(1,3)dioxol-5-yl-4-pyridin-2-yl-1H-imidazol-2-yl)benzamide] results in decreased expression of WDR86 mRNA (PMID 27188386)
- [NOG protein co-treated with Valproic Acid co-treated with the compound co-treated with 4-(5-benzo(1,3)dioxol-5-yl-4-pyridin-2-yl-1H-imidazol-2-yl)benzamide] results in decreased expression of WEE2-AS1 mRNA (PMID 27188386)
- [NOG protein co-treated with Valproic Acid co-treated with the compound co-treated with 4-(5-benzo(1,3)dioxol-5-yl-4-pyridin-2-yl-1H-imidazol-2-yl)benzamide] results in decreased expression of WFIKKN1 mRNA (PMID 27188386)
- [NOG protein co-treated with Valproic Acid co-treated with the compound co-treated with 4-(5-benzo(1,3)dioxol-5-yl-4-pyridin-2-yl-1H-imidazol-2-yl)benzamide] results in decreased expression of WIPF2 mRNA (PMID 27188386)
- [NOG protein co-treated with Valproic Acid co-treated with the compound co-treated with 4-(5-benzo(1,3)dioxol-5-yl-4-pyridin-2-yl-1H-imidazol-2-yl)benzamide] results in decreased expression of WNK3 mRNA (PMID 27188386)
- [NOG protein co-treated with Valproic Acid co-treated with the compound co-treated with 4-(5-benzo(1,3)dioxol-5-yl-4-pyridin-2-yl-1H-imidazol-2-yl)benzamide] results in decreased expression of WNT5B mRNA (PMID 27188386)
- [NOG protein co-treated with Valproic Acid co-treated with the compound co-treated with 4-(5-benzo(1,3)dioxol-5-yl-4-pyridin-2-yl-1H-imidazol-2-yl)benzamide] results in decreased expression of WSB1 mRNA (PMID 27188386)
- [NOG protein co-treated with Valproic Acid co-treated with the compound co-treated with 4-(5-benzo(1,3)dioxol-5-yl-4-pyridin-2-yl-1H-imidazol-2-yl)benzamide] results in decreased expression of WSCD1 mRNA (PMID 27188386)
- [NOG protein co-treated with Valproic Acid co-treated with the compound co-treated with 4-(5-benzo(1,3)dioxol-5-yl-4-pyridin-2-yl-1H-imidazol-2-yl)benzamide] results in decreased expression of XIAP mRNA (PMID 27188386)
- [NOG protein co-treated with Valproic Acid co-treated with the compound co-treated with 4-(5-benzo(1,3)dioxol-5-yl-4-pyridin-2-yl-1H-imidazol-2-yl)benzamide] results in decreased expression of XYLT1 mRNA (PMID 27188386)
- [NOG protein co-treated with Valproic Acid co-treated with the compound co-treated with 4-(5-benzo(1,3)dioxol-5-yl-4-pyridin-2-yl-1H-imidazol-2-yl)benzamide] results in decreased expression of YBEY mRNA (PMID 27188386)
- [NOG protein co-treated with Valproic Acid co-treated with the compound co-treated with 4-(5-benzo(1,3)dioxol-5-yl-4-pyridin-2-yl-1H-imidazol-2-yl)benzamide] results in decreased expression of YIPF6 mRNA (PMID 27188386)
- [NOG protein co-treated with Valproic Acid co-treated with the compound co-treated with 4-(5-benzo(1,3)dioxol-5-yl-4-pyridin-2-yl-1H-imidazol-2-yl)benzamide] results in decreased expression of YPEL1 mRNA (PMID 27188386)
- [NOG protein co-treated with Valproic Acid co-treated with the compound co-treated with 4-(5-benzo(1,3)dioxol-5-yl-4-pyridin-2-yl-1H-imidazol-2-yl)benzamide] results in decreased expression of YPEL2 mRNA (PMID 27188386)
- [NOG protein co-treated with Valproic Acid co-treated with the compound co-treated with 4-(5-benzo(1,3)dioxol-5-yl-4-pyridin-2-yl-1H-imidazol-2-yl)benzamide] results in decreased expression of ZBBX mRNA (PMID 27188386)
- [NOG protein co-treated with Valproic Acid co-treated with the compound co-treated with 4-(5-benzo(1,3)dioxol-5-yl-4-pyridin-2-yl-1H-imidazol-2-yl)benzamide] results in decreased expression of ZBED3 mRNA (PMID 27188386)
- [NOG protein co-treated with Valproic Acid co-treated with the compound co-treated with 4-(5-benzo(1,3)dioxol-5-yl-4-pyridin-2-yl-1H-imidazol-2-yl)benzamide] results in decreased expression of ZBTB10 mRNA (PMID 27188386)
- [NOG protein co-treated with Valproic Acid co-treated with the compound co-treated with 4-(5-benzo(1,3)dioxol-5-yl-4-pyridin-2-yl-1H-imidazol-2-yl)benzamide] results in decreased expression of ZBTB16 mRNA (PMID 27188386)
- [NOG protein co-treated with Valproic Acid co-treated with the compound co-treated with 4-(5-benzo(1,3)dioxol-5-yl-4-pyridin-2-yl-1H-imidazol-2-yl)benzamide] results in decreased expression of ZBTB20 mRNA (PMID 27188386)
- [NOG protein co-treated with Valproic Acid co-treated with the compound co-treated with 4-(5-benzo(1,3)dioxol-5-yl-4-pyridin-2-yl-1H-imidazol-2-yl)benzamide] results in decreased expression of ZBTB21 mRNA (PMID 27188386)
- [NOG protein co-treated with Valproic Acid co-treated with the compound co-treated with 4-(5-benzo(1,3)dioxol-5-yl-4-pyridin-2-yl-1H-imidazol-2-yl)benzamide] results in decreased expression of ZBTB22 mRNA (PMID 27188386)
- [NOG protein co-treated with Valproic Acid co-treated with the compound co-treated with 4-(5-benzo(1,3)dioxol-5-yl-4-pyridin-2-yl-1H-imidazol-2-yl)benzamide] results in decreased expression of ZBTB26 mRNA (PMID 27188386)
- [NOG protein co-treated with Valproic Acid co-treated with the compound co-treated with 4-(5-benzo(1,3)dioxol-5-yl-4-pyridin-2-yl-1H-imidazol-2-yl)benzamide] results in decreased expression of ZBTB39 mRNA (PMID 27188386)
- [NOG protein co-treated with Valproic Acid co-treated with the compound co-treated with 4-(5-benzo(1,3)dioxol-5-yl-4-pyridin-2-yl-1H-imidazol-2-yl)benzamide] results in decreased expression of ZBTB3 mRNA (PMID 27188386)
- [NOG protein co-treated with Valproic Acid co-treated with the compound co-treated with 4-(5-benzo(1,3)dioxol-5-yl-4-pyridin-2-yl-1H-imidazol-2-yl)benzamide] results in decreased expression of ZBTB44 mRNA (PMID 27188386)
- [NOG protein co-treated with Valproic Acid co-treated with the compound co-treated with 4-(5-benzo(1,3)dioxol-5-yl-4-pyridin-2-yl-1H-imidazol-2-yl)benzamide] results in decreased expression of ZBTB4 mRNA (PMID 27188386)
- [NOG protein co-treated with Valproic Acid co-treated with the compound co-treated with 4-(5-benzo(1,3)dioxol-5-yl-4-pyridin-2-yl-1H-imidazol-2-yl)benzamide] results in decreased expression of ZC3H12C mRNA (PMID 27188386)
- [NOG protein co-treated with Valproic Acid co-treated with the compound co-treated with 4-(5-benzo(1,3)dioxol-5-yl-4-pyridin-2-yl-1H-imidazol-2-yl)benzamide] results in decreased expression of ZC3H6 mRNA (PMID 27188386)
- [NOG protein co-treated with Valproic Acid co-treated with the compound co-treated with 4-(5-benzo(1,3)dioxol-5-yl-4-pyridin-2-yl-1H-imidazol-2-yl)benzamide] results in decreased expression of ZDHHC9 mRNA (PMID 27188386)
- [NOG protein co-treated with Valproic Acid co-treated with the compound co-treated with 4-(5-benzo(1,3)dioxol-5-yl-4-pyridin-2-yl-1H-imidazol-2-yl)benzamide] results in decreased expression of ZEB1-AS1 mRNA (PMID 27188386)
- [NOG protein co-treated with Valproic Acid co-treated with the compound co-treated with 4-(5-benzo(1,3)dioxol-5-yl-4-pyridin-2-yl-1H-imidazol-2-yl)benzamide] results in decreased expression of ZEB1 mRNA (PMID 27188386)
- [NOG protein co-treated with Valproic Acid co-treated with the compound co-treated with 4-(5-benzo(1,3)dioxol-5-yl-4-pyridin-2-yl-1H-imidazol-2-yl)benzamide] results in decreased expression of ZFHX4-AS1 mRNA (PMID 27188386)
- [NOG protein co-treated with Valproic Acid co-treated with the compound co-treated with 4-(5-benzo(1,3)dioxol-5-yl-4-pyridin-2-yl-1H-imidazol-2-yl)benzamide] results in decreased expression of ZFHX4 mRNA (PMID 27188386)
- [NOG protein co-treated with Valproic Acid co-treated with the compound co-treated with 4-(5-benzo(1,3)dioxol-5-yl-4-pyridin-2-yl-1H-imidazol-2-yl)benzamide] results in decreased expression of ZFP14 mRNA (PMID 27188386)
- [NOG protein co-treated with Valproic Acid co-treated with the compound co-treated with 4-(5-benzo(1,3)dioxol-5-yl-4-pyridin-2-yl-1H-imidazol-2-yl)benzamide] results in decreased expression of ZFP2 mRNA (PMID 27188386)
- [NOG protein co-treated with Valproic Acid co-treated with the compound co-treated with 4-(5-benzo(1,3)dioxol-5-yl-4-pyridin-2-yl-1H-imidazol-2-yl)benzamide] results in decreased expression of ZFP41 mRNA (PMID 27188386)
- [NOG protein co-treated with Valproic Acid co-treated with the compound co-treated with 4-(5-benzo(1,3)dioxol-5-yl-4-pyridin-2-yl-1H-imidazol-2-yl)benzamide] results in decreased expression of ZFP69B mRNA (PMID 27188386)
- [NOG protein co-treated with Valproic Acid co-treated with the compound co-treated with 4-(5-benzo(1,3)dioxol-5-yl-4-pyridin-2-yl-1H-imidazol-2-yl)benzamide] results in decreased expression of ZFYVE16 mRNA (PMID 27188386)
- [NOG protein co-treated with Valproic Acid co-treated with the compound co-treated with 4-(5-benzo(1,3)dioxol-5-yl-4-pyridin-2-yl-1H-imidazol-2-yl)benzamide] results in decreased expression of ZIC2 mRNA (PMID 27188386)
- [NOG protein co-treated with Valproic Acid co-treated with the compound co-treated with 4-(5-benzo(1,3)dioxol-5-yl-4-pyridin-2-yl-1H-imidazol-2-yl)benzamide] results in decreased expression of ZIC5 mRNA (PMID 27188386)
- [NOG protein co-treated with Valproic Acid co-treated with the compound co-treated with 4-(5-benzo(1,3)dioxol-5-yl-4-pyridin-2-yl-1H-imidazol-2-yl)benzamide] results in decreased expression of ZIK1 mRNA (PMID 27188386)
- [NOG protein co-treated with Valproic Acid co-treated with the compound co-treated with 4-(5-benzo(1,3)dioxol-5-yl-4-pyridin-2-yl-1H-imidazol-2-yl)benzamide] results in decreased expression of ZKSCAN1 mRNA (PMID 27188386)
- [NOG protein co-treated with Valproic Acid co-treated with the compound co-treated with 4-(5-benzo(1,3)dioxol-5-yl-4-pyridin-2-yl-1H-imidazol-2-yl)benzamide] results in decreased expression of ZKSCAN3 mRNA (PMID 27188386)
- [NOG protein co-treated with Valproic Acid co-treated with the compound co-treated with 4-(5-benzo(1,3)dioxol-5-yl-4-pyridin-2-yl-1H-imidazol-2-yl)benzamide] results in decreased expression of ZMAT1 mRNA (PMID 27188386)
- [NOG protein co-treated with Valproic Acid co-treated with the compound co-treated with 4-(5-benzo(1,3)dioxol-5-yl-4-pyridin-2-yl-1H-imidazol-2-yl)benzamide] results in decreased expression of ZMYM2 mRNA (PMID 27188386)
- [NOG protein co-treated with Valproic Acid co-treated with the compound co-treated with 4-(5-benzo(1,3)dioxol-5-yl-4-pyridin-2-yl-1H-imidazol-2-yl)benzamide] results in decreased expression of ZMYM3 mRNA (PMID 27188386)
- [NOG protein co-treated with Valproic Acid co-treated with the compound co-treated with 4-(5-benzo(1,3)dioxol-5-yl-4-pyridin-2-yl-1H-imidazol-2-yl)benzamide] results in decreased expression of ZMYND11 mRNA (PMID 27188386)
- [NOG protein co-treated with Valproic Acid co-treated with the compound co-treated with 4-(5-benzo(1,3)dioxol-5-yl-4-pyridin-2-yl-1H-imidazol-2-yl)benzamide] results in decreased expression of ZNF101 mRNA (PMID 27188386)
- [NOG protein co-treated with Valproic Acid co-treated with the compound co-treated with 4-(5-benzo(1,3)dioxol-5-yl-4-pyridin-2-yl-1H-imidazol-2-yl)benzamide] results in decreased expression of ZNF148 mRNA (PMID 27188386)
- [NOG protein co-treated with Valproic Acid co-treated with the compound co-treated with 4-(5-benzo(1,3)dioxol-5-yl-4-pyridin-2-yl-1H-imidazol-2-yl)benzamide] results in decreased expression of ZNF177 mRNA (PMID 27188386)
- [NOG protein co-treated with Valproic Acid co-treated with the compound co-treated with 4-(5-benzo(1,3)dioxol-5-yl-4-pyridin-2-yl-1H-imidazol-2-yl)benzamide] results in decreased expression of ZNF207 mRNA (PMID 27188386)
- [NOG protein co-treated with Valproic Acid co-treated with the compound co-treated with 4-(5-benzo(1,3)dioxol-5-yl-4-pyridin-2-yl-1H-imidazol-2-yl)benzamide] results in decreased expression of ZNF214 mRNA (PMID 27188386)
- [NOG protein co-treated with Valproic Acid co-treated with the compound co-treated with 4-(5-benzo(1,3)dioxol-5-yl-4-pyridin-2-yl-1H-imidazol-2-yl)benzamide] results in decreased expression of ZNF219 mRNA (PMID 27188386)
- [NOG protein co-treated with Valproic Acid co-treated with the compound co-treated with 4-(5-benzo(1,3)dioxol-5-yl-4-pyridin-2-yl-1H-imidazol-2-yl)benzamide] results in decreased expression of ZNF226 mRNA (PMID 27188386)
- [NOG protein co-treated with Valproic Acid co-treated with the compound co-treated with 4-(5-benzo(1,3)dioxol-5-yl-4-pyridin-2-yl-1H-imidazol-2-yl)benzamide] results in decreased expression of ZNF253 mRNA (PMID 27188386)
- [NOG protein co-treated with Valproic Acid co-treated with the compound co-treated with 4-(5-benzo(1,3)dioxol-5-yl-4-pyridin-2-yl-1H-imidazol-2-yl)benzamide] results in decreased expression of ZNF254 mRNA (PMID 27188386)
- [NOG protein co-treated with Valproic Acid co-treated with the compound co-treated with 4-(5-benzo(1,3)dioxol-5-yl-4-pyridin-2-yl-1H-imidazol-2-yl)benzamide] results in decreased expression of ZNF260 mRNA (PMID 27188386)
- [NOG protein co-treated with Valproic Acid co-treated with the compound co-treated with 4-(5-benzo(1,3)dioxol-5-yl-4-pyridin-2-yl-1H-imidazol-2-yl)benzamide] results in decreased expression of ZNF271P mRNA (PMID 27188386)
- [NOG protein co-treated with Valproic Acid co-treated with the compound co-treated with 4-(5-benzo(1,3)dioxol-5-yl-4-pyridin-2-yl-1H-imidazol-2-yl)benzamide] results in decreased expression of ZNF280A mRNA (PMID 27188386)
- [NOG protein co-treated with Valproic Acid co-treated with the compound co-treated with 4-(5-benzo(1,3)dioxol-5-yl-4-pyridin-2-yl-1H-imidazol-2-yl)benzamide] results in decreased expression of ZNF280B mRNA (PMID 27188386)
- [NOG protein co-treated with Valproic Acid co-treated with the compound co-treated with 4-(5-benzo(1,3)dioxol-5-yl-4-pyridin-2-yl-1H-imidazol-2-yl)benzamide] results in decreased expression of ZNF280C mRNA (PMID 27188386)
- [NOG protein co-treated with Valproic Acid co-treated with the compound co-treated with 4-(5-benzo(1,3)dioxol-5-yl-4-pyridin-2-yl-1H-imidazol-2-yl)benzamide] results in decreased expression of ZNF287 mRNA (PMID 27188386)
- [NOG protein co-treated with Valproic Acid co-treated with the compound co-treated with 4-(5-benzo(1,3)dioxol-5-yl-4-pyridin-2-yl-1H-imidazol-2-yl)benzamide] results in decreased expression of ZNF321P mRNA (PMID 27188386)
- [NOG protein co-treated with Valproic Acid co-treated with the compound co-treated with 4-(5-benzo(1,3)dioxol-5-yl-4-pyridin-2-yl-1H-imidazol-2-yl)benzamide] results in decreased expression of ZNF33A mRNA (PMID 27188386)
- [NOG protein co-treated with Valproic Acid co-treated with the compound co-treated with 4-(5-benzo(1,3)dioxol-5-yl-4-pyridin-2-yl-1H-imidazol-2-yl)benzamide] results in decreased expression of ZNF341 mRNA (PMID 27188386)
- [NOG protein co-treated with Valproic Acid co-treated with the compound co-treated with 4-(5-benzo(1,3)dioxol-5-yl-4-pyridin-2-yl-1H-imidazol-2-yl)benzamide] results in decreased expression of ZNF346 mRNA (PMID 27188386)
- [NOG protein co-treated with Valproic Acid co-treated with the compound co-treated with 4-(5-benzo(1,3)dioxol-5-yl-4-pyridin-2-yl-1H-imidazol-2-yl)benzamide] results in decreased expression of ZNF362 mRNA (PMID 27188386)
- [NOG protein co-treated with Valproic Acid co-treated with the compound co-treated with 4-(5-benzo(1,3)dioxol-5-yl-4-pyridin-2-yl-1H-imidazol-2-yl)benzamide] results in decreased expression of ZNF382 mRNA (PMID 27188386)
- [NOG protein co-treated with Valproic Acid co-treated with the compound co-treated with 4-(5-benzo(1,3)dioxol-5-yl-4-pyridin-2-yl-1H-imidazol-2-yl)benzamide] results in decreased expression of ZNF385B mRNA (PMID 27188386)
- [NOG protein co-treated with Valproic Acid co-treated with the compound co-treated with 4-(5-benzo(1,3)dioxol-5-yl-4-pyridin-2-yl-1H-imidazol-2-yl)benzamide] results in decreased expression of ZNF385D mRNA (PMID 27188386)
- [NOG protein co-treated with Valproic Acid co-treated with the compound co-treated with 4-(5-benzo(1,3)dioxol-5-yl-4-pyridin-2-yl-1H-imidazol-2-yl)benzamide] results in decreased expression of ZNF397 mRNA (PMID 27188386)
- [NOG protein co-treated with Valproic Acid co-treated with the compound co-treated with 4-(5-benzo(1,3)dioxol-5-yl-4-pyridin-2-yl-1H-imidazol-2-yl)benzamide] results in decreased expression of ZNF416 mRNA (PMID 27188386)
- [NOG protein co-treated with Valproic Acid co-treated with the compound co-treated with 4-(5-benzo(1,3)dioxol-5-yl-4-pyridin-2-yl-1H-imidazol-2-yl)benzamide] results in decreased expression of ZNF418 mRNA (PMID 27188386)
- [NOG protein co-treated with Valproic Acid co-treated with the compound co-treated with 4-(5-benzo(1,3)dioxol-5-yl-4-pyridin-2-yl-1H-imidazol-2-yl)benzamide] results in decreased expression of ZNF428 mRNA (PMID 27188386)
- [NOG protein co-treated with Valproic Acid co-treated with the compound co-treated with 4-(5-benzo(1,3)dioxol-5-yl-4-pyridin-2-yl-1H-imidazol-2-yl)benzamide] results in decreased expression of ZNF436-AS1 mRNA (PMID 27188386)
- [NOG protein co-treated with Valproic Acid co-treated with the compound co-treated with 4-(5-benzo(1,3)dioxol-5-yl-4-pyridin-2-yl-1H-imidazol-2-yl)benzamide] results in decreased expression of ZNF436 mRNA (PMID 27188386)
- [NOG protein co-treated with Valproic Acid co-treated with the compound co-treated with 4-(5-benzo(1,3)dioxol-5-yl-4-pyridin-2-yl-1H-imidazol-2-yl)benzamide] results in decreased expression of ZNF441 mRNA (PMID 27188386)
- [NOG protein co-treated with Valproic Acid co-treated with the compound co-treated with 4-(5-benzo(1,3)dioxol-5-yl-4-pyridin-2-yl-1H-imidazol-2-yl)benzamide] results in decreased expression of ZNF462 mRNA (PMID 27188386)
- [NOG protein co-treated with Valproic Acid co-treated with the compound co-treated with 4-(5-benzo(1,3)dioxol-5-yl-4-pyridin-2-yl-1H-imidazol-2-yl)benzamide] results in decreased expression of ZNF467 mRNA (PMID 27188386)
- [NOG protein co-treated with Valproic Acid co-treated with the compound co-treated with 4-(5-benzo(1,3)dioxol-5-yl-4-pyridin-2-yl-1H-imidazol-2-yl)benzamide] results in decreased expression of ZNF470 mRNA (PMID 27188386)
- [NOG protein co-treated with Valproic Acid co-treated with the compound co-treated with 4-(5-benzo(1,3)dioxol-5-yl-4-pyridin-2-yl-1H-imidazol-2-yl)benzamide] results in decreased expression of ZNF483 mRNA (PMID 27188386)
- [NOG protein co-treated with Valproic Acid co-treated with the compound co-treated with 4-(5-benzo(1,3)dioxol-5-yl-4-pyridin-2-yl-1H-imidazol-2-yl)benzamide] results in decreased expression of ZNF500 mRNA (PMID 27188386)
- [NOG protein co-treated with Valproic Acid co-treated with the compound co-treated with 4-(5-benzo(1,3)dioxol-5-yl-4-pyridin-2-yl-1H-imidazol-2-yl)benzamide] results in decreased expression of ZNF501 mRNA (PMID 27188386)
- [NOG protein co-treated with Valproic Acid co-treated with the compound co-treated with 4-(5-benzo(1,3)dioxol-5-yl-4-pyridin-2-yl-1H-imidazol-2-yl)benzamide] results in decreased expression of ZNF503-AS2 mRNA (PMID 27188386)
- [NOG protein co-treated with Valproic Acid co-treated with the compound co-treated with 4-(5-benzo(1,3)dioxol-5-yl-4-pyridin-2-yl-1H-imidazol-2-yl)benzamide] results in decreased expression of ZNF503 mRNA (PMID 27188386)
- [NOG protein co-treated with Valproic Acid co-treated with the compound co-treated with 4-(5-benzo(1,3)dioxol-5-yl-4-pyridin-2-yl-1H-imidazol-2-yl)benzamide] results in decreased expression of ZNF510 mRNA (PMID 27188386)
- [NOG protein co-treated with Valproic Acid co-treated with the compound co-treated with 4-(5-benzo(1,3)dioxol-5-yl-4-pyridin-2-yl-1H-imidazol-2-yl)benzamide] results in decreased expression of ZNF512 mRNA (PMID 27188386)
- [NOG protein co-treated with Valproic Acid co-treated with the compound co-treated with 4-(5-benzo(1,3)dioxol-5-yl-4-pyridin-2-yl-1H-imidazol-2-yl)benzamide] results in decreased expression of ZNF513 mRNA (PMID 27188386)
- [NOG protein co-treated with Valproic Acid co-treated with the compound co-treated with 4-(5-benzo(1,3)dioxol-5-yl-4-pyridin-2-yl-1H-imidazol-2-yl)benzamide] results in decreased expression of ZNF514 mRNA (PMID 27188386)
- [NOG protein co-treated with Valproic Acid co-treated with the compound co-treated with 4-(5-benzo(1,3)dioxol-5-yl-4-pyridin-2-yl-1H-imidazol-2-yl)benzamide] results in decreased expression of ZNF518B mRNA (PMID 27188386)
- [NOG protein co-treated with Valproic Acid co-treated with the compound co-treated with 4-(5-benzo(1,3)dioxol-5-yl-4-pyridin-2-yl-1H-imidazol-2-yl)benzamide] results in decreased expression of ZNF521 mRNA (PMID 27188386)
- [NOG protein co-treated with Valproic Acid co-treated with the compound co-treated with 4-(5-benzo(1,3)dioxol-5-yl-4-pyridin-2-yl-1H-imidazol-2-yl)benzamide] results in decreased expression of ZNF529 mRNA (PMID 27188386)
- [NOG protein co-treated with Valproic Acid co-treated with the compound co-treated with 4-(5-benzo(1,3)dioxol-5-yl-4-pyridin-2-yl-1H-imidazol-2-yl)benzamide] results in decreased expression of ZNF555 mRNA (PMID 27188386)
- [NOG protein co-treated with Valproic Acid co-treated with the compound co-treated with 4-(5-benzo(1,3)dioxol-5-yl-4-pyridin-2-yl-1H-imidazol-2-yl)benzamide] results in decreased expression of ZNF564 mRNA (PMID 27188386)
- [NOG protein co-treated with Valproic Acid co-treated with the compound co-treated with 4-(5-benzo(1,3)dioxol-5-yl-4-pyridin-2-yl-1H-imidazol-2-yl)benzamide] results in decreased expression of ZNF573 mRNA (PMID 27188386)
- [NOG protein co-treated with Valproic Acid co-treated with the compound co-treated with 4-(5-benzo(1,3)dioxol-5-yl-4-pyridin-2-yl-1H-imidazol-2-yl)benzamide] results in decreased expression of ZNF579 mRNA (PMID 27188386)
- [NOG protein co-treated with Valproic Acid co-treated with the compound co-treated with 4-(5-benzo(1,3)dioxol-5-yl-4-pyridin-2-yl-1H-imidazol-2-yl)benzamide] results in decreased expression of ZNF608 mRNA (PMID 27188386)
- [NOG protein co-treated with Valproic Acid co-treated with the compound co-treated with 4-(5-benzo(1,3)dioxol-5-yl-4-pyridin-2-yl-1H-imidazol-2-yl)benzamide] results in decreased expression of ZNF618 mRNA (PMID 27188386)
- [NOG protein co-treated with Valproic Acid co-treated with the compound co-treated with 4-(5-benzo(1,3)dioxol-5-yl-4-pyridin-2-yl-1H-imidazol-2-yl)benzamide] results in decreased expression of ZNF621 mRNA (PMID 27188386)
- [NOG protein co-treated with Valproic Acid co-treated with the compound co-treated with 4-(5-benzo(1,3)dioxol-5-yl-4-pyridin-2-yl-1H-imidazol-2-yl)benzamide] results in decreased expression of ZNF628 mRNA (PMID 27188386)
- [NOG protein co-treated with Valproic Acid co-treated with the compound co-treated with 4-(5-benzo(1,3)dioxol-5-yl-4-pyridin-2-yl-1H-imidazol-2-yl)benzamide] results in decreased expression of ZNF674-AS1 mRNA (PMID 27188386)
- [NOG protein co-treated with Valproic Acid co-treated with the compound co-treated with 4-(5-benzo(1,3)dioxol-5-yl-4-pyridin-2-yl-1H-imidazol-2-yl)benzamide] results in decreased expression of ZNF678 mRNA (PMID 27188386)
- [NOG protein co-treated with Valproic Acid co-treated with the compound co-treated with 4-(5-benzo(1,3)dioxol-5-yl-4-pyridin-2-yl-1H-imidazol-2-yl)benzamide] results in decreased expression of ZNF709 mRNA (PMID 27188386)
- [NOG protein co-treated with Valproic Acid co-treated with the compound co-treated with 4-(5-benzo(1,3)dioxol-5-yl-4-pyridin-2-yl-1H-imidazol-2-yl)benzamide] results in decreased expression of ZNF710 mRNA (PMID 27188386)
- [NOG protein co-treated with Valproic Acid co-treated with the compound co-treated with 4-(5-benzo(1,3)dioxol-5-yl-4-pyridin-2-yl-1H-imidazol-2-yl)benzamide] results in decreased expression of ZNF738 mRNA (PMID 27188386)
- [NOG protein co-treated with Valproic Acid co-treated with the compound co-treated with 4-(5-benzo(1,3)dioxol-5-yl-4-pyridin-2-yl-1H-imidazol-2-yl)benzamide] results in decreased expression of ZNF740 mRNA (PMID 27188386)
- [NOG protein co-treated with Valproic Acid co-treated with the compound co-treated with 4-(5-benzo(1,3)dioxol-5-yl-4-pyridin-2-yl-1H-imidazol-2-yl)benzamide] results in decreased expression of ZNF747 mRNA (PMID 27188386)
- [NOG protein co-treated with Valproic Acid co-treated with the compound co-treated with 4-(5-benzo(1,3)dioxol-5-yl-4-pyridin-2-yl-1H-imidazol-2-yl)benzamide] results in decreased expression of ZNF74 mRNA (PMID 27188386)
- [NOG protein co-treated with Valproic Acid co-treated with the compound co-treated with 4-(5-benzo(1,3)dioxol-5-yl-4-pyridin-2-yl-1H-imidazol-2-yl)benzamide] results in decreased expression of ZNF763 mRNA (PMID 27188386)
- [NOG protein co-treated with Valproic Acid co-treated with the compound co-treated with 4-(5-benzo(1,3)dioxol-5-yl-4-pyridin-2-yl-1H-imidazol-2-yl)benzamide] results in decreased expression of ZNF776 mRNA (PMID 27188386)
- [NOG protein co-treated with Valproic Acid co-treated with the compound co-treated with 4-(5-benzo(1,3)dioxol-5-yl-4-pyridin-2-yl-1H-imidazol-2-yl)benzamide] results in decreased expression of ZNF784 mRNA (PMID 27188386)
- [NOG protein co-treated with Valproic Acid co-treated with the compound co-treated with 4-(5-benzo(1,3)dioxol-5-yl-4-pyridin-2-yl-1H-imidazol-2-yl)benzamide] results in decreased expression of ZNF785 mRNA (PMID 27188386)

Compound: dorsomorphin (MeSH C516138)
